Targeting Non-Homologous End-Joining Through Epidermal Growth Factor Receptor Inhibition: Rationale and Strategies for Radiosensitization
Targeting Non-Homologous End-Joining Through Epidermal Growth Factor Receptor Inhibition: Rationale and Strategies for Radiosensitization. Bipasha Mukherjee, et al. Semin Radiat Oncol. ;20(4):250-257. PMC2941735, F1

DSBs induced by ionizing radiation (IR) or chemotherapeutic agents are recognized by the Ku70/80 heterodimer which then recruits DNA-PKcs (DNA-dependent protein kinase, catalytic subunit) resulting in activation of the latter. Activated DNA-PKcs phosphorylates itself and other proteins involved in repair or damage signaling. Following DNA-end processing by nucleases (such as Artemis and WRN) and DNA polymerases (such as pol λ and pol μ), the ends are ligated together by a complex of XRCC4 (X-ray repair complementing defective repair in Chinese-hamster cells 4), DNA ligase IV, and XLF (XRCC4-like factor, also called Cernunnos). The exact choreography of events at a break and the precise nature of the protein sub-complexes that participate in the repair process may be flexible. As the kinase activity of DNA-PKcs is essential for NHEJ, small molecule inhibitors that bind to and block the kinase domain of DNA-PKcs are very potent radiosensitizers.

Candidate Homo sapiens genes, from OCR of the figure and alias matching: XRCC5, XRCC6, PRKDC, WRN, POLA1, ERVW-4, XRCC4, NHEJ1
